Introduction of pathways related to bone regeneration, like Hedgehog signaling pathway, Notch signaling pathway and FGF signaling pathway
Application of dental pulp stem cells for bone regeneration. Ye Liu, et al. Front Med (Lausanne). 2024;11(NA). PMC10938947, F3

Introduction of pathways related to bone regeneration, like Hedgehog signaling pathway, Notch signaling pathway and FGF signaling pathway. (A) The WNT signaling pathway, divided into the WNT/β-catenin pathway, the WNT/Ca2+-dependent pathway, and the WNT/planar cell polarity (PCP) pathway. Upon binding ligands such as Wnt1 to the FZD receptor and LRP5/6 complex, Axin down-regulates and inactivates GSK-3β, inducing the accumulation of β-catenin in the cytoplasm and translocation to the nucleus to induce the expression of target genes. (B) In the Wnt/Ca2+ pathway, the increase in intracellular Ca2+ concentration activates CaMK II and protein kinase C (PKC) and facilitates the translocation of β-catenin to the nucleus. (C) Wnt activates WNT/PCP signaling through tyrosine kinase-like orphan receptor (Ror) proteins, promoting the formation of osteocytes and activation of downstream signaling pathways

Candidate Homo sapiens genes, from OCR of the figure and alias matching: IHH, GLI1, GLI2, SMO, JAG1, JAG2, DLL1, DLL4, DLL3, GRB2, FRS2, HEY, GAB1, MSC
